L-arginine biosynthesis in Hahella chejuensis (strain KCTC 2396)

Class: Amino-acid biosynthesis

Sub-pathway: L-arginine from L-ornithine and carbamoyl phosphate
Step 2 of 3: Argininosuccinate synthase, gene argG (HCH_04989), UniProt Q2SCE5, EC 6.3.4.5
  L-citrulline + L-aspartate + ATP = 2-(N(omega)-L-arginino)succinate + AMP + diphosphate + H(+) [RHEA:10932]
  Location: Cytoplasm
  Evidence for the pathway: by sequence model
Step 3 of 3: Argininosuccinate lyase, gene argH (HCH_00294), UniProt Q2SQ67, EC 4.3.2.1
  2-(N(omega)-L-arginino)succinate = fumarate + L-arginine [RHEA:24020]
  Location: Cytoplasm
  Evidence for the pathway: by sequence model

Sub-pathway: N(2)-acetyl-L-ornithine from L-glutamate
Step 2 of 4: Acetylglutamate kinase, gene argB (HCH_01027), UniProt Q2SN65, EC 2.7.2.8
  N-acetyl-L-glutamate + ATP = N-acetyl-L-glutamyl 5-phosphate + ADP [RHEA:14629]
  Location: Cytoplasm
  Function: Catalyzes the ATP-dependent phosphorylation of N-acetyl-L-glutamate.
  Evidence for the pathway: by sequence model
